Causal activity model. Organism: Mus musculus.

1. activity of Ncoa4 [PMID 24910095]
   is causally upstream of or within step 2 (regulation of DNA replication) [PMID 24910095]
2. regulation of DNA replication
   occurs in: embryonic fibroblast [PMID 24910095]
3. protein binding, enabled by Ncoa4 [PMID 24910095]
   is causally upstream of or within step 4 (DNA strand elongation involved in DNA replication) [PMID 24910095]
4. DNA strand elongation involved in DNA replication
   occurs in: embryonic fibroblast [PMID 24910095]
5. protein binding, enabled by Ncoa4 [PMID 24910095]
   is causally upstream of or within cellular senescence [PMID 24910095]
6. protein binding, enabled by Ncoa4 [PMID 24910095]
7. protein binding, enabled by Mcm7 [PMID 24910095]

Gene products: Mcm7, Ncoa4

Model: Ncoa4, Mcm7 mouse PMID:24910095